MNXR206591: reaction in the MetaNetX namespace

Reaction: FADH2 (MNXM1105762) + (2E,5Z)-dodecadienoyl-CoA (MNXM1368550) + 2 H(+) (MNXM1) = FAD (MNXM1364149) + (5Z)-dodecenoyl-CoA (MNXM163970)
Mass and charge balanced.
Compounds:
- FADH2 (MNXM1105762; chebi:58307), C27H33N9O15P2, charge -2, SMILES CC1=CC2=C(C=C1C)N(C[C@H](O)[C@H](O)[C@H](O)COP(=O)([O-])OP(=O)([O-])OC[C@H]1O[C@@H](N3C=NC4=C3N=CN=C4N)[C@H](O)[C@@H]1O)C1=C(N2)C(=O)NC(=O)N1
- (2E,5Z)-dodecadienoyl-CoA (MNXM1368550; chebi:232684), C33H50N7O17P3S, charge -4, SMILES CCCCCC/C=C\C/C=C/C(=O)SCCNC(=O)CCNC(=O)[C@H](O)C(C)(C)COP(=O)([O-])OP(=O)([O-])OC[C@H]1O[C@@H](N2C=NC3=C2N=CN=C3N)[C@H](O)[C@@H]1OP(=O)([O-])[O-]
- H(+) (MNXM1; mnx:PROTON), H, charge 1, SMILES [H+]
- FAD (MNXM1364149; chebi:57692), C27H33N9O15P2, charge 0, SMILES CC1=CC2=C(C=C1C)N(C[C@H](O)[C@H](O)[C@H](O)COP(=O)(O)OP(=O)(O)OC[C@H]1O[C@@H](N3C=NC4=C3N=CN=C4N)[C@H](O)[C@@H]1O)C1=NC(=O)NC(=O)C1=N2
- (5Z)-dodecenoyl-CoA (MNXM163970; chebi:230464), C33H52N7O17P3S, charge -4, SMILES CCCCCC/C=C\CCCC(=O)SCCNC(=O)CCNC(=O)[C@H](O)C(C)(C)COP(=O)([O-])OP(=O)([O-])OC[C@H]1O[C@@H](N2C=NC3=C2N=CN=C3N)[C@H](O)[C@@H]1OP(=O)([O-])[O-]

The same reaction in each source database:
- VMH RE2915M: Flavin adenine dinucleotide reduced + trans,cis-dodeca-2,5-dienoyl-CoA => Flavin adenine dinucleotide oxidized + cis-laur-5-enoyl-CoA
- VMH RE2915X: Flavin adenine dinucleotide reduced + trans,cis-dodeca-2,5-dienoyl-CoA => Flavin adenine dinucleotide oxidized + cis-laur-5-enoyl-CoA
